Malate dehydrogenase, chloroplastic (At3g47520, UniProt Q9SN86)

Organism: Arabidopsis thaliana
EC: 1.1.1.37

Reactions catalysed
Oxalacetic acid + NADH + Hydrogen Ion => NAD + L-Malic acid